Protoporphyrin-IX biosynthesis in Chlorobium chlorochromatii (strain CaD3)

Class: Porphyrin-containing compound metabolism

Sub-pathway: 5-aminolevulinate from L-glutamyl-tRNA(Glu)
Step 1 of 2: Glutamyl-tRNA reductase, gene hemA (Cag_1516), UniProt Q3AQF4, EC 1.2.1.70
  (S)-4-amino-5-oxopentanoate + tRNA(Glu) + NADP(+) = L-glutamyl-tRNA(Glu) + NADPH + H(+) [RHEA:12344]
  Function: Catalyzes the NADPH-dependent reduction of glutamyl-tRNA(Glu) to glutamate 1-semialdehyde (GSA).
  Evidence for the pathway: by sequence model
Step 2 of 2: Glutamate-1-semialdehyde 2,1-aminomutase, gene hemL (Cag_1968), UniProt Q3AP59, EC 5.4.3.8
  (S)-4-amino-5-oxopentanoate = 5-aminolevulinate [RHEA:14265]
  Cofactors: pyridoxal 5'-phosphate
  Location: Cytoplasm
  Evidence for the pathway: by sequence model

Sub-pathway: coproporphyrinogen-III from 5-aminolevulinate
Step 2 of 4: Porphobilinogen deaminase, gene hemC (Cag_1515), UniProt Q3AQF5, EC 2.5.1.61
  4 porphobilinogen + H2O = hydroxymethylbilane + 4 NH4(+) [RHEA:13185]
  Cofactors: dipyrromethane
  Evidence for the pathway: by sequence model
Step 4 of 4: Uroporphyrinogen decarboxylase, gene hemE (Cag_0130), UniProt Q3AUB7, EC 4.1.1.37
  uroporphyrinogen III + 4 H(+) = coproporphyrinogen III + 4 CO2 [RHEA:19865]
  Location: Cytoplasm
  Function: Catalyzes the decarboxylation of four acetate groups of uroporphyrinogen-III to yield coproporphyrinogen-III.
  Evidence for the pathway: by sequence model
